# N-acetyl-D-glucosaminylphosphatidylinositol acetyhydrolase
KEGG reaction R03482

Equation:
N-Acetyl-D-glucosaminylphosphatidylinositol + H2O <=> 6-(alpha-D-Glucosaminyl)-1-phosphatidyl-1D-myo-inositol + Acetate

Compounds:
  H2O (C00001, H2O)
  Acetate (C00033, C2H4O2)
  N-Acetyl-D-glucosaminylphosphatidylinositol (C01288, C19H30NO18PR2)
  6-(alpha-D-Glucosaminyl)-1-phosphatidyl-1D-myo-inositol (C04248, C17H28NO17PR2)

Substrate-product pairs:
  N-Acetyl-D-glucosaminylphosphatidylinositol / 6-(alpha-D-Glucosaminyl)-1-phosphatidyl-1D-myo-inositol (RC00166)
  Acetate / N-Acetyl-D-glucosaminylphosphatidylinositol (RC00300)

Enzymes:
  N-acetylglucosaminylphosphatidylinositol deacetylase (EC 3.5.1.89)

Comment:
  Same as: R05917

Cross-references:
  RHEA: 11663
